MNXR205805: reaction in the MetaNetX namespace

Reaction: Hyocholic acid; gamma-Muricholate (MNXM1560626) [side 1] + H(+) (MNXM1) [side 2] + ADP (MNXM40333) [side 2] + phosphate (MNXM9) [side 2] = Hyocholic acid; gamma-Muricholate (MNXM1560626) [side 2] + ATP (MNXM3) [side 2] + H2O (WATER) [side 2]
Mass and charge balanced. Transport between compartments.
Compounds:
- Hyocholic acid; gamma-Muricholate (MNXM1560626; vmhM:hyochol), C24H39O5, charge -1, SMILES C[C@H](CCC(=O)[O-])[C@H]1CC[C@H]2C3C(O)C(O)[C@@H]4C[C@H](O)CCC4(C)[C@H]3CCC12C
- H(+) (MNXM1; mnx:PROTON), H, charge 1, SMILES [H+]
- ADP (MNXM40333; chebi:456216), C10H12N5O10P2, charge -3, SMILES NC1=NC=NC2=C1N=CN2[C@@H]1O[C@H](COP(=O)([O-])OP(=O)([O-])[O-])[C@@H](O)[C@H]1O
- phosphate (MNXM9; chebi:43474), HO4P, charge -2, SMILES [H]OP(=O)([O-])[O-]
- ATP (MNXM3; chebi:30616), C10H12N5O13P3, charge -4, SMILES NC1=NC=NC2=C1N=CN2[C@@H]1O[C@H](COP(=O)([O-])OP(=O)([O-])OP(=O)([O-])[O-])[C@@H](O)[C@H]1O
- H2O (WATER; mnx:WATER), H2O, charge 0, SMILES [H]O[H]

The same reaction in each source database:
- VMH HYOCHOLabc: Water [cytosol] + ATP [cytosol] + Hyocholic acid; gamma-Muricholate [cytosol] => h [cytosol] + ADP [cytosol] + hydrogenphosphate [cytosol] + Hyocholic acid; gamma-Muricholate [extracellular]
